Organism: Homo sapiens

Regulation collected from pathway and interaction resources:
- Signalling regulators without a cited paper, each activates [this gene product]: NUDT6, S100B [Wang]
- hsa-miR-144-3p targets the mRNA of [this gene product] [miRTarBase; PMID 31890774]
- Binding partners, no direction known: EXOSC10 [HPRD, SPIKE; PMID 15231747, 17145710]; [this gene product] [HINT, HPRD, HuRI, IntAct; PMID 20923965, 16189514, 25416956, 32296183]

Intercellular roles and location: intracellular

Target: RPE
Identifier: Q96AT9
Protein name: Ribulose-phosphate 3-epimerase